Pathway: menaquinone biosynthesis
Organism: Pectobacterium carotovorum subsp. carotovorum (strain PC1)

Class: Quinol/quinone metabolism

Member: o-succinylbenzoate synthase, gene menC (PC1_1114), UniProt C6DBP5, EC 4.2.1.113
  (1R,6R)-6-hydroxy-2-succinyl-cyclohexa-2,4-diene-1-carboxylate = 2-succinylbenzoate + H2O [RHEA:10196]
  Cofactors: a divalent metal cation
  Evidence for the pathway: by sequence model
Member: 2-succinyl-5-enolpyruvyl-6-hydroxy-3-cyclohexene-1-carboxylate synthase, gene menD (PC1_1111), UniProt C6DBP2, EC 2.2.1.9
  isochorismate + 2-oxoglutarate + H(+) = 5-enolpyruvoyl-6-hydroxy-2-succinyl-cyclohex-3-ene-1-carboxylate + CO2 [RHEA:25593]
  Cofactors: Mg(2+), Mn(2+), thiamine diphosphate
  Function: Catalyzes the thiamine diphosphate-dependent decarboxylation of 2-oxoglutarate and the subsequent addition of the resulting succinic semialdehyde-thiamine pyrophosphate anion to isochorismate to yield 2-succinyl-5-enolpyruvyl-6-hydroxy-3-cyclohexene-1-carboxylate (SEPHCHC).
  Evidence for the pathway: by sequence model

Sub-pathway: menaquinol from 1,4-dihydroxy-2-naphthoate
Step 2 of 2: Ubiquinone/menaquinone biosynthesis C-methyltransferase UbiE, gene ubiE (PC1_4056), UniProt C6DI77, EC 2.1.1.163, 2.1.1.201
  a 2-demethylmenaquinol + S-adenosyl-L-methionine = a menaquinol + S-adenosyl-L-homocysteine + H(+) [RHEA:42640]
  a 2-methoxy-6-(all-trans-polyprenyl)benzene-1,4-diol + S-adenosyl-L-methionine = a 5-methoxy-2-methyl-3-(all-trans-polyprenyl)benzene-1,4-diol + S-adenosyl-L-homocysteine + H(+) [RHEA:28286]
  Function: Methyltransferase required for the conversion of demethylmenaquinol (DMKH2) to menaquinol (MKH2) and the conversion of 2-polyprenyl-6-methoxy-1,4-benzoquinol (DDMQH2) to 2-polyprenyl-3-methyl-6-methoxy-1,4-benzoquinol (DMQH2).
  Evidence for the pathway: by sequence model
